Organism: Clostridium difficile 630
Source: RegPrecise 3
Regulator type: RNA regulatory element
Size: 6 genes in 3 operons
Method: comparative genomics reconstruction; positions are relative to the first gene's start codon

Regulated operons:
Operon ribZ
  Element: TTTTTCTTCATAAAC... at -289 (score 97.5)
  ribZ (CD3299): Riboflavin transporter, COG2814 family
Operon ribU
  Element: AAGATCTTCGGGGCA... at -268 (score 123.2)
  ribU (CD0147): Substrate-specific component RibU of riboflavin ECF transporter
Operon ribD-ribE-ribBA-ribH
  Element: ACTTAATCTTCGGGG... at -254 (score 118.8)
  ribD (CD1700): Diaminohydroxyphosphoribosylaminopyrimidine deaminase (EC 3.5.4.26) / 5-amino-6-(5-phosphoribosylamino)uracil reductase (EC 1.1.1.193)
  ribE (CD1699): Riboflavin synthase alpha chain (EC 2.5.1.9)
  ribBA (CD1698): 3,4-dihydroxy-2-butanone 4-phosphate synthase / GTP cyclohydrolase II (EC 3.5.4.25)
  ribH (CD1697): 6,7-dimethyl-8-ribityllumazine synthase (EC 2.5.1.9)

Regulon: FMN regulon
Biological process: Riboflavin biosynthesis
Effector: Flavin mononucleotide
Regulator family: RF00050
Regulog: FMN - Clostridia-2
